STK4
Organism: Homo sapiens
Identifier: Q13043
Protein name: Serine/threonine-protein kinase 4

Regulation collected from pathway and interaction resources:
1. STK4 (Serine/threonine-protein kinase 4) activates STK4 [DIP, HINT, HPRD, HPRD-phos, IntAct, Lit-BM-17, MPPI, PhosphoSite, SIGNOR, dbPTM, iPTMnet, phosphoELM; PMID 17517604, 20562859, 21516123, 21730291, 22863277, 23386615, 26578655, 34807584, 8702870, 12223493, 18452278, 18691976, 11278782, 11805089, 21572393, 28373297, 28373298, 15109305]
2. RASSF1 (Ras association domain-containing protein 1) activates STK4 [HINT, HPRD, IntAct, KEGG, Lit-BM-17, SIGNOR, SPIKE; PMID 17598981, 20562859, 24366813, 26578655, 33961781, 35271311, 15109305, 14729613, 20920251, 23386615, 23455922, 24255178, 26186194, 21808241, 22683405, 17145710]
3. SAV1 (Protein salvador homolog 1) activates STK4 [DIP, HINT, HPRD, IntAct, Lit-BM-17, SIGNOR, SPIKE; PMID 17517604, 16930133, 20562859, 20920251, 23386615, 24255178, 24366813, 33961781, 23455922, 25692647, 26186194, 21084559, 17145710]
4. RASSF5 (Ras association domain-containing protein 5) activates (majority of sources) or inhibits STK4 [DIP, HINT, HPRD, IntAct, KEGG, Lit-BM-17, SPIKE, Wang; PMID 17517604, 15109305, 20562859, 20920251, 24366813, 25004971, 35271311, 11864565, 16892067, 23455922, 24255178, 16713569]
5. ABL1 (Tyrosine-protein kinase ABL1) activates STK4 [PhosphoSite, REACH, RLIMS-P, SIGNOR, Sparser, iPTMnet; PMID 21715626, 30903103, 22590567, 22761618, 24868554, 25665457, 26721416, 27618557, 29766810, 32140159, 34725466]
6. AKT1 (RAC-alpha serine/threonine-protein kinase) inhibits STK4 [HINT, InnateDB, IntAct, Kinexus, PhosphoSite, REACH, SIGNOR, SPIKE, Sparser, dbPTM, iPTMnet; PMID 17932490, 19940129, 17726016, 11805089, 22619175, 23893242, 24872389, 19737514, 23431053, 19369195]
7. CASP3 (Caspase-3) activates STK4 [ELM, HPRD, HPRD-phos, SIGNOR, Wang; PMID 11278283, 11278782, 9545236, 11517310]
8. RASSF3 (Ras association domain-containing protein 3) activates STK4 [HINT, IntAct, KEGG; PMID 20920251, 24366813, 35271311]
9. THAP12 (52 kDa repressor of the inhibitor of the protein kinase) activates STK4 [HINT, HPRD, SPIKE, Wang; PMID 12384512, 24255178, 16189514]
10. MAPK8 (Mitogen-activated protein kinase 8) activates STK4 [PhosphoSite, RLIMS-P, SIGNOR, Sparser, iPTMnet; PMID 20028971, 27042197]
11. MST1 (Hepatocyte growth factor-like protein) activates STK4 [HPRD, KEGG, Kinexus, PhosphoSite, SIGNOR, iPTMnet, phosphoELM; PMID 11805089, 12223493]
12. PHLPP1 (PH domain leucine-rich repeat-containing protein phosphatase 1) activates STK4 [DEPOD, SIGNOR; PMID 20513427, 23431053]
13. PPP2CA (Serine/threonine-protein phosphatase 2A catalytic subunit alpha isoform) inhibits STK4 [DEPOD, SIGNOR; PMID 21199877, 23431053]
14. TAOK1 (Serine/threonine-protein kinase TAO1) activates STK4 [REACH, SIGNOR; PMID 29673168, 23431053]
15. AKT2 (RAC-beta serine/threonine-protein kinase) inhibits STK4 [SIGNOR, iPTMnet; PMID 23431053]
16. AKT3 (RAC-gamma serine/threonine-protein kinase) inhibits STK4 [SIGNOR, iPTMnet; PMID 23431053]
17. CASP3 complex activates STK4 [SIGNOR; PMID 11517310]
18. FGFR4 (Fibroblast growth factor receptor 4) inhibits STK4 [PhosphoSite, SIGNOR, Sparser; PMID 30903103]
19. LATS1 (Serine/threonine-protein kinase LATS1) acts on STK4 [HPRD, PhosphoPoint; PMID 15688006]
20. NF2 (Merlin) activates STK4 [SIGNOR; PMID 27402866]
21. PAK3 (Serine/threonine-protein kinase PAK 3) acts on STK4 [Kinexus; PMID 11278486]
22. PHLPP2 (PH domain leucine-rich repeat-containing protein phosphatase 2) activates STK4 [DEPOD, SIGNOR; PMID 20513427]
23. PPP1CA (Serine/threonine-protein phosphatase PP1-alpha catalytic subunit) acts on STK4 [DEPOD; PMID 21199877]
24. PPP1CB (Serine/threonine-protein phosphatase PP1-beta catalytic subunit) acts on STK4 [DEPOD; PMID 21199877]
25. PPP1CC (Serine/threonine-protein phosphatase PP1-gamma catalytic subunit) acts on STK4 [DEPOD; PMID 21199877]
26. PPP2CB (Serine/threonine-protein phosphatase 2A catalytic subunit beta isoform) acts on STK4 [DEPOD; PMID 21199877]
27. RAF1 (RAF proto-oncogene serine/threonine-protein kinase) inhibits STK4 [SIGNOR; PMID 22898666]
28. TAOK2 (Serine/threonine-protein kinase TAO2) activates STK4 [SIGNOR; PMID 23431053]
29. TAOK3 (Serine/threonine-protein kinase TAO3) activates STK4 [SIGNOR; PMID 23431053]
30. Signalling regulators without a cited paper, each acts on STK4: CHEK1 [HPRD, PhosphoSite, iPTMnet]
31. Signalling regulators without a cited paper, each activates STK4: RASSF1+RASSF5 [KEGG-MEDICUS]
32. AR (Androgen receptor) regulates transcription of STK4 [HTRIdb; PMID 20610535]
33. FOXP3 (Forkhead box protein P3) regulates transcription of STK4 [HTRIdb; PMID 20554955]
34. hsa-miR-18a-5p targets the mRNA of STK4 [miRTarBase; PMID 24752237]
35. hsa-miR-28-5p targets the mRNA of STK4 [miRTarBase; PMID 37081781]
36. hsa-miR-373-3p targets the mRNA of STK4 [miRecords; PMID 15685193]
37. Small molecules without a cited paper, each acts on STK4: 5328940 [CancerDrugsDB]
38. Phosphorylation at Ser82 by MAPK8 [PhosphoSite, RLIMS-P, SIGNOR, Sparser; PMID 20028971, 27042197]
39. Phosphorylation at Thr120 by AKT1 [PhosphoSite, SIGNOR, dbPTM; PMID 19940129]
40. Phosphorylation at Thr177 by STK4 [HPRD, KEA, PhosphoSite, SIGNOR; PMID 12223493, 18452278]; MST1 [KEA; PMID 12223493]
41. Dephosphorylation at Thr183 by PPP2CA [DEPOD, SIGNOR; PMID 21199877, 23431053]; PPP1CA [DEPOD; PMID 21199877]; PPP1CB [DEPOD; PMID 21199877]; PPP1CC [DEPOD; PMID 21199877]; PPP2CB [DEPOD; PMID 21199877]
42. Phosphorylation at Thr183 by STK4 [HPRD, KEA, PhosphoSite, RLIMS-P, SIGNOR, phosphoELM; PMID 12223493, 11805089, 15109305]; MST1 [HPRD, KEA, PhosphoSite, SIGNOR, phosphoELM; PMID 11805089, 12223493]; PPP2CA [SIGNOR; PMID 23431053]; AKT1 [PhosphoSite]
43. Phosphorylation at Thr187 by STK4 [HPRD, KEA, SIGNOR; PMID 12223493]
44. Cleavage at Asp326 by CASP3 [HPRD, SIGNOR; PMID 11278283, 11278782, 9545236, 11517310]
45. Phosphorylation at Ser327 by STK4 [HPRD, KEA, PhosphoSite, SIGNOR; PMID 12223493, 18691976]
46. Phosphorylation at Thr340 by CHEK1 [HPRD, PhosphoSite]
47. Cleavage at Asp349 by CASP3 [HPRD, SIGNOR; PMID 11278283, 11278782, 11517310]
48. Phosphorylation at Thr353 by STK4 [PhosphoSite]
49. Phosphorylation at Thr367 by STK4 [PhosphoSite]
50. Dephosphorylation at Thr387 by PHLPP1 [DEPOD, SIGNOR; PMID 20513427]; PHLPP2 [DEPOD, SIGNOR; PMID 20513427]
51. Phosphorylation at Thr387 by AKT1 [KEA, PhosphoSite, REACH, SIGNOR, Sparser, dbPTM; PMID 17726016, 19737514, 23431053, 19369195]; MST1 [KEA; PMID 12223493]; PHLPP1 [SIGNOR; PMID 20513427]; AKT2 [SIGNOR; PMID 23431053]; AKT3 [SIGNOR; PMID 23431053]; PHLPP2 [SIGNOR; PMID 20513427]
52. Phosphorylation at Tyr433 by ABL1 [PhosphoSite, REACH, RLIMS-P, SIGNOR, Sparser; PMID 21715626, 22590567, 22761618, 24868554, 25665457, 26721416, 27618557, 29766810, 30903103, 32140159, 34725466]; FGFR4 [PhosphoSite, Sparser; PMID 30903103]
53. Binding partners, no direction known: RASSF2 [HINT, IntAct; PMID 20562859, 20920251, 24255178, 24366813, 33961781, 35271311]; RASSF4 [HINT, IntAct; PMID 20562859, 20920251, 24366813, 35271311]; RASSF6 [HINT, IntAct; PMID 20920251, 24366813, 33961781, 35271311]; SLMAP [HINT, IntAct, Lit-BM-17; PMID 23386615, 24255178, 24366813, 35271311]; STK3 [HINT, IntAct; PMID 20562859, 20920251, 24255178, 24366813, 32707033, 35271311]; YWHAG [HINT, IntAct, SPIKE; PMID 17353931, 36931259, 17145710]

Intercellular roles and location: intracellular, receptor
NetPath pathways: T Cell Receptor (TCR)
SignaLink pathways: Hippo; Receptor tyrosine kinase